Curated chemical-gene interactions, Comparative Toxicogenomics Database
Organism: Oryctolagus cuniculus

Interactions in context:
- the compound inhibits the reaction [[GAPDH protein co-treated with NAD co-treated with Glyceraldehyde 3-Phosphate co-treated with Glutathione] results in increased reduction of sodium arsenite analog] (PMID 15788719)
- the compound affects the reaction [KCNJ8 protein results in increased transport of Potassium] (PMID 11788443)
- the compound inhibits the reaction [[PYGM protein results in increased reduction of sodium arsenate] which results in increased chemical synthesis of arsenite] (PMID 17693424)

Effects on cell and tissue processes:
- the compound results in increased chloride transmembrane transport, in Kidney (PMID 2461097)
- Carbonyl Cyanide p-Trifluoromethoxyphenylhydrazone inhibits the reaction [the compound results in increased chloride transmembrane transport], in Kidney (PMID 2461097)
- the compound inhibits the reaction [Arsenates inhibits the reaction [[Calcium results in increased positive regulation of ATPase-coupled calcium transmembrane transporter activity] which results in increased chemical synthesis of the compound]], in Muscle, Skeletal, Sarcoplasmic Reticulum, Intracellular Membranes (PMID 7673132)
- Arsenates inhibits the reaction [[Calcium results in increased positive regulation of ATPase-coupled calcium transmembrane transporter activity] which results in increased chemical synthesis of the compound], in Muscle, Skeletal, Sarcoplasmic Reticulum, Intracellular Membranes (PMID 7673132)
- Calcium inhibits the reaction [Arsenates inhibits the reaction [[Calcium results in increased positive regulation of ATPase-coupled calcium transmembrane transporter activity] which results in increased chemical synthesis of the compound]], in Muscle, Skeletal, Sarcoplasmic Reticulum, Intracellular Membranes (PMID 7673132)
- [Calcium results in increased positive regulation of ATPase-coupled calcium transmembrane transporter activity] which results in increased chemical synthesis of the compound, in Muscle, Skeletal, Sarcoplasmic Reticulum, Intracellular Membranes (PMID 7673132)
- Thapsigargin inhibits the reaction [Arsenates inhibits the reaction [[Calcium results in increased positive regulation of ATPase-coupled calcium transmembrane transporter activity] which results in increased chemical synthesis of the compound]], in Muscle, Skeletal, Sarcoplasmic Reticulum, Intracellular Membranes (PMID 7673132)
- the compound results in increased positive regulation of sequestering of calcium ion, in Muscle, Skeletal, Sarcoplasmic Reticulum, Intracellular Membranes (PMID 7673132)
- 4-Chloro-7-nitrobenzofurazan inhibits the reaction [the compound results in increased proton transmembrane transport], in Kidney (PMID 2461097)
- the compound results in increased proton transmembrane transport, in Kidney (PMID 2461097)
- Chlorides affects the reaction [the compound results in increased proton transmembrane transport], in Kidney (PMID 2461097)
- Dicyclohexylcarbodiimide inhibits the reaction [the compound results in increased proton transmembrane transport], in Kidney (PMID 2461097)
- Diethylstilbestrol inhibits the reaction [the compound results in increased proton transmembrane transport], in Kidney (PMID 2461097)
- Ethylmaleimide inhibits the reaction [the compound results in increased proton transmembrane transport], in Kidney (PMID 2461097)
- Mercury inhibits the reaction [the compound results in increased proton transmembrane transport], in Kidney (PMID 2461097)
- Mersalyl inhibits the reaction [the compound results in increased proton transmembrane transport], in Kidney (PMID 2461097)
- Zinc inhibits the reaction [the compound results in increased proton transmembrane transport], in Kidney (PMID 2461097)

Compound: Adenosine Triphosphate (MeSH D000255)
